MNXR197460: 2,6-dioxo-6-phenylhexa-3-enoate hydrolase

Reaction: 2-oxopent-4-enoate + H(+) + 2,3-dihydroxybenzoate = 2-hydroxy-6-oxo-6-(2,3-dihydroxyphenyl)-hexa-2,4-dienoate + H2O
Mass and charge balanced.
EC numbers: 3.7.1.8 (2,6-dioxo-6-phenylhexa-3-enoate hydrolase)

The same reaction in each source database:
- ModelSEED rxn41458: H2O + 2-hydroxy-6-oxo-6-(2,3-dihydroxyphenyl)-hexa-2,4-dienoate = H+ + 2,3-Dihydroxybenzoate + (2Z)-2-hydroxypenta-2,4-dienoate
